Saralasin
Homo sapiens, Comparative Toxicogenomics Database, MeSH D012504

Interactions in context:
- Saralasin inhibits the reaction [Paraquat results in increased expression of CCN2 mRNA] (PMID 20035857)
- Saralasin inhibits the reaction [Paraquat results in increased expression of CCN2 protein] (PMID 20035857)
- Saralasin inhibits the reaction [Paraquat results in increased expression of COL1A1 mRNA] (PMID 20035857)
- Saralasin inhibits the reaction [Paraquat results in increased expression of COL3A1 mRNA] (PMID 20035857)

Effects on cell and tissue processes:
- Saralasin inhibits the reaction [desethylamiodarone results in increased apoptotic process], in Lung, Cell Line, Tumor (PMID 10781436)
- Saralasin inhibits the reaction [Norepinephrine results in increased apoptotic process], in Pulmonary Alveoli, Epithelial Cells, Cell Line (PMID 11504689)
- Indomethacin affects the reaction [Saralasin results in decreased regulation of blood pressure], in Cardiovascular System (PMID 119300)
- Saralasin results in decreased regulation of blood pressure, in Cardiovascular System (PMID 119300, 2992561, 8268887)
- Saralasin results in decreased regulation of heart rate, in Cardiovascular System (PMID 2992561)
- Propranolol inhibits the reaction [Saralasin results in decreased vasoconstriction], in Forearm, Blood Vessels (PMID 7721403)
- Saralasin inhibits the reaction [Isoproterenol results in increased vasoconstriction], in Forearm, Blood Vessels (PMID 7721403)
- Saralasin results in decreased vasoconstriction, in Forearm, Blood Vessels (PMID 7721403)
